RAD51AP1: pathway-derived functional interactions
Reactome functional interaction network. Organism: Homo sapiens.

RAD51AP1 is acted on by [catalysis, same complex, shared input] BLM, RMI1, RMI2, TOP3A.
RAD51AP1 is acted on by [catalysis] EME1, GEN1, MUS81, RTEL1, SLX1A, SLX4, SPIDR.
RAD51AP1 is functionally linked, without direction, to [same complex, same reaction, shared input] FIGNL1, FIRRM.
RAD51AP1 is functionally linked, without direction, to [same complex, shared input] ATM, BARD1, BRCA1, BRCA2, BRIP1, DNA2, EXO1, KAT5, MRE11, NBN, PALB2, RAD50, RAD51, RAD51B, RAD51C, RAD51D, RBBP8, SEM1, WRN, XRCC2, XRCC3.